inhibitor of cysteine peptidase chagasin-like protein (icp, PA0778)

Organism: Pseudomonas aeruginosa PAO1
Location: Unknown